Pathway figure: Viral miRNAs target genes involved in interferon signaling pathway
Paper: Viral MicroRNAs: Interfering the Interferon Signaling. Imran Ahmad, et al. Curr Pharm Des. ;26(4):446-454. PMC7476571, F4
Possible Homo sapiens genes, matched automatically to the figure's text: IFNAR1, IFNAR2, IFNGR1, IFNGR2, JAK1, TK2, JAK2, STAT2, STAT1, RIGI, IRF9, IRF7, IRF3

Caption: The infected cell detects the viral PAMPs by various pattern recognition receptors (PRRs) such as RIG-I and trigger the secretion of interferons. Once secreted, the interferons bind to their receptor and stimulates the expression of hundreds of interferon stimulated genes (ISGs), which coordinate to achieve an antiviral state by cell. Various viral miRNAs (shown in red) block different genes of interferon pathway.
